Reaction: H(+) [side 1] + ADP [side 1] + alpha-D-Manp-(1->6)-alpha-D-Manp [side 1] + phosphate [side 1] = ATP [side 1] + alpha-D-Manp-(1->6)-alpha-D-Manp [side 2] + H2O [side 1]
Mass and charge balanced. Transport between compartments.

The same reaction in each source database:
- ModelSEED: H2O [inside] + ATP [inside] + Mannobiose [outside] = ADP [inside] + Phosphate [inside] + H+ [inside] + Mannobiose [inside]

Names: ATP phosphohydrolase (disaccharide-importing); 3.6.3.18-RXN.ce.metaexp.CPD-7264_CPD-7264; oligosaccharide-transporting ATPase
EC numbers: 3.6.3.18 (Transferred entry: 7.5.2.2)
Source identifiers: ModelSEED rxn18560
MetaNetX MNXR174879
